alpha-D-Par-(1->3)-alpha-D-Man-(1->4)-alpha-L-Rha-(1->3)-alpha-D-Gal-PP-Und (cpd47444) in ModelSEED biochemistry

formula C79H130O24P2, charge -2, mass 1525.829; SMILES CC(C)=CCC/C(C)=C/CC/C(C)=C/CC/C(C)=C\CC/C(C)=C\CC/C(C)=C\CC/C(C)=C\CC/C(C)=C\CC/C(C)=C\CC/C(C)=C\CC/C(C)=C\COP(=O)([O-])OP(=O)([O-])O[C@H]1O[C@H](CO)[C@H](O)[C@H](O[C@@H]2O[C@@H](C)[C@H](O[C@H]3O[C@H](CO)[C@@H](O)[C@H](O[C@H]4O[C@H](C)[C@@H](O)C[C@H]4O)[C@@H]3O)[C@@H](O)[C@H]2O)[C@H]1O; InChIKey PTVYOHQZLXNCIG-HDDLBIOLSA-L

Synonyms: alpha-D-paratosyl-(1->3)-alpha-D-mannopyranosyl-(1->4)-alpha-L-rhamnopyranosyl-(1->3)-alpha-D-galactopyranosyl-diphospholipid

MetaCyc CPD-23739

Formed in:
- H+ [outside] + alpha-D-Par-(1->3)-alpha-D-Man-(1->4)-alpha-L-Rha-(1->3)-alpha-D-Gal-PP-Und [inside] <=> H+ [inside] + alpha-D-Par-(1->3)-alpha-D-Man-(1->4)-alpha-L-Rha-(1->3)-alpha-D-Gal-PP-Und [outside] (rxn59368)
- CDPparatose + D-Mannosyl-L-rhamnosyl-D-galactose-1-diphospholipid <=> H+ + CDP + alpha-D-Par-(1->3)-alpha-D-Man-(1->4)-alpha-L-Rha-(1->3)-alpha-D-Gal-PP-Und (rxn59957)
Consumed in:
- 2 alpha-D-Par-(1->3)-alpha-D-Man-(1->4)-alpha-L-Rha-(1->3)-alpha-D-Gal-PP-Und <=> H+ + Bactoprenyl diphosphate + Salmonella enterica serotype O:2 O antigen (rxn59587)